luteolin-7-O-glucuronide
organism not stated, Comparative Toxicogenomics Database, MeSH C456096

Luteolin-7-O-glucuronide binds to protein:
- KDR (PMID 32498901)
